# thymine,2-oxoglutarate:oxygen oxidoreductase (7-hydroxylating)
KEGG reaction R13717

## Equation
Thymine + 3 2-Oxoglutarate + 3 Oxygen <=> Uracil 5-carboxylate + 3 Succinate + 3 CO2 + H2O
